ITGB6: innate immunity interactions
Curated in InnateDB. Organism: Homo sapiens.

- CTNNB1 interacts with ITGB6 (physical association; ITGB6 dna). chromatin immunoprecipitation assay, epithelial cell, breast adenocarcinoma cell line, PMID 26515729
- MAPK1 interacts with ITGB6 (physical association). anti bait coimmunoprecipitation, epithelial cell, colonic adenocarcinoma cell line, PMID 11857080; affinity chromatography technology, PMID 11857080